Reaction: Complement component C4 (MNXM11150) + H2O (WATER) = Complement component C4b (MNXM11151) + Complement component C4a (MNXM16819)
Not balanced or not checked.
Compounds:
- Complement component C4 (MNXM11150; seedM:cpd12306)
- H2O (WATER; mnx:WATER), H2O, charge 0, SMILES [H]O[H]
- Complement component C4b (MNXM11151; seedM:cpd11815)
- Complement component C4a (MNXM16819; seedM:cpd12330)

The same reaction in each source database:
- SABIO-RK: H2O + Complement component C4 = Complement component C4b + Complement component C4a

Names: mannan-binding lectin-associated serine protease-2; complement subcomponent C1s
EC numbers: 3.4.21; 3.4.21.104 (mannan-binding lectin-associated serine protease-2); 3.4.21.42 (complement subcomponent C1s)
Source identifiers: SABIO-RK 13479
MetaNetX MNXR132066
